# UPP1
Type: protein
Organism: Homo sapiens
Identifier: Q16831
Protein name: Uridine phosphorylase 1

Targets:
- UPP1 up-regulates the quantity of 2'-deoxyuridine (small molecule) by chemical modification. PMID 21855639
- UPP1 up-regulates the quantity of uridine (small molecule) by chemical modification. PMID 21855639
- UPP1 down-regulates the quantity of 2-deoxy-D-ribofuranose 1-phosphate(2-) (small molecule) by chemical modification. PMID 21855639
- UPP1 down-regulates the quantity of alpha-D-ribose 1-phosphate(2-) (small molecule) by chemical modification. PMID 21855639
- UPP1 down-regulates the quantity of uracil (small molecule) by chemical modification. PMID 21855639